Organism: Homo sapiens
Source: CollecTRI2
Regulator class: DNA-binding transcription factor
Content: signed links from curated resources and from text mining of abstracts (ExTRI2); counts in brackets are statements of an increase or a decrease

Activated targets (62):
- ATG7 (autophagy related 7): ExTRI2 (2 up, 0 down); PMID 31593983
- FBP1 (fructose-bisphosphatase 1): ExTRI2 (2 up, 0 down); PMID 34363719
- ANGPT1 (angiopoietin 1): ExTRI2, SIGNOR (6 up, 0 down); PMID 15889140, 22033412
- EPCAM (epithelial cell adhesion molecule): ExTRI2; PMID 23212151
- PBX1 (PBX homeobox 1): ExTRI2, SIGNOR, GEREDB (3 up, 0 down); PMID 19767769, 24903482
- ERG (ETS transcription factor ERG): ExTRI2; PMID 36095844, 36269819
- ABCA1 (ATP binding cassette subfamily A member 1): ExTRI2; PMID 23212151
- ANGPT2 (angiopoietin 2): SIGNOR (2 up, 0 down); PMID 15889140
- SOX9 (SRY-box transcription factor 9): ExTRI2; PMID 27991928
- NRIP1 (nuclear receptor interacting protein 1): ExTRI2; PMID 34854277
- PECAM1 (platelet and endothelial cell adhesion molecule 1): ExTRI2; PMID 23772643
- GATA2 (GATA binding protein 2): ExTRI2, SIGNOR, NTNU Curated (21 up, 1 down); PMID 15889140, 20363750, 18452556, 16995417, 24903482, 19385966, 32819598, 27617961
- CDKN1C (cyclin dependent kinase inhibitor 1C): ExTRI2; PMID 23212151
- ITGA6 (integrin subunit alpha 6): ExTRI2 (5 up, 0 down); PMID 22295105
- CDK2 (cyclin dependent kinase 2): ExTRI2; PMID 10511310
- CDKN1B (cyclin dependent kinase inhibitor 1B): ExTRI2; PMID 23212151
- CCND1 (cyclin D1): ExTRI2 (2 up, 1 down); PMID 16462766, 22894935, 25959919, 36269819
- CALR (calreticulin): ExTRI2, NTNU Curated (6 up, 4 down); PMID 18303859, 36136972, 30592274, 37830162, 15326310
- CDKN2C (cyclin dependent kinase inhibitor 2C): ExTRI2; PMID 22033412
- TGFB1 (transforming growth factor beta 1): ExTRI2; PMID 26018137
- GATA1 (GATA binding protein 1): SIGNOR (2 up, 0 down); PMID 15889140
- TLN1 (talin 1): ExTRI2; PMID 29214881
- MTOR (mechanistic target of rapamycin kinase): ExTRI2; PMID 21289308
- BCL2L1 (BCL2 like 1): ExTRI2 (3 up, 0 down); PMID 22828445, 21980434, 23770046
- FSD1 (fibronectin type III and SPRY domain containing 1): ExTRI2; PMID 28831750
- MAPK1 (mitogen-activated protein kinase 1): ExTRI2; PMID 28209621
- SOX4 (SRY-box transcription factor 4): ExTRI2; PMID 16204320
- SPI1 (Spi-1 proto-oncogene): ExTRI2 (2 up, 0 down); PMID 30315161, 19208846
- CDKN1A (cyclin dependent kinase inhibitor 1A): ExTRI2 (4 up, 0 down); PMID 23457546, 23665236, 22894935
- ETS2 (ETS proto-oncogene 2, transcription factor): ExTRI2 (2 up, 0 down); PMID 36609474
- CCNE1 (cyclin E1): ExTRI2; PMID 23517670
- CEBPB (CCAAT enhancer binding protein beta): ExTRI2; PMID 23547050
- ALDH1A1 (aldehyde dehydrogenase 1 family member A1): ExTRI2; PMID 23212151
- FOS (Fos proto-oncogene, AP-1 transcription factor subunit): ExTRI2, GEREDB, NTNU Curated (6 up, 0 down); PMID 7929053, 15156182, 7739522
- ITGB4 (integrin subunit beta 4): ExTRI2 (2 up, 0 down); PMID 22295105
- RPTOR (regulatory associated protein of MTOR complex 1): ExTRI2; PMID 27991928
- KRAS (KRas proto-oncogene, GTPase): ExTRI2 (2 up, 0 down); PMID 23752186, 30349952
- ESR1 (estrogen receptor 1): ExTRI2; PMID 34146645
- GP6 (glycoprotein VI platelet): ExTRI2; PMID 16156860
- MAP2 (microtubule associated protein 2): GEREDB; PMID 10470856
- RARB (retinoic acid receptor beta): ExTRI2 (2 up, 0 down); PMID 19843176, 25486480
- TCL1A (TCL1 family AKT coactivator A): ExTRI2; PMID 25936528
- RICTOR (RPTOR independent companion of MTOR complex 2): ExTRI2; PMID 35834097
- JUN (Jun proto-oncogene, AP-1 transcription factor subunit): ExTRI2; PMID 7929053
- PPARG (peroxisome proliferator activated receptor gamma): ExTRI2, NTNU Curated (3 up, 0 down); PMID 22473998
- SIRT1 (sirtuin 1): ExTRI2 (3 up, 0 down); PMID 21555002
- GPC1 (glypican 1): ExTRI2 (2 up, 0 down); PMID 29245923
- CTNNB1 (catenin beta 1): ExTRI2; PMID 30770775, 35132438
- BHLHA15 (basic helix-loop-helix family member a15): ExTRI2; PMID 36168636
- FUT8 (fucosyltransferase 8): ExTRI2; PMID 27967290
- ZBTB16 (zinc finger and BTB domain containing 16): ExTRI2, GEREDB (4 up, 0 down); PMID 12200691, 21362509
- CD33 (CD33 molecule): ExTRI2; PMID 24568904
- ETV6 (ETS variant transcription factor 6): ExTRI2; PMID 22634393
- FSCN1 (fascin actin-bundling protein 1): ExTRI2; PMID 27991928
- MUC5AC (mucin 5AC, oligomeric mucus/gel-forming): ExTRI2; PMID 30349952
- PTGS1 (prostaglandin-endoperoxide synthase 1): ExTRI2 (2 up, 0 down); PMID 36282419
- SPARC (secreted protein acidic and cysteine rich): ExTRI2; PMID 27991928
- NTRK1 (neurotrophic receptor tyrosine kinase 1): ExTRI2; PMID 10470856
- GATA3 (GATA binding protein 3): ExTRI2; PMID 16995417
- CLDN18 (claudin 18): ExTRI2; PMID 30349952
- TEK (TEK receptor tyrosine kinase): SIGNOR (2 up, 0 down); PMID 15889140
- MYC (MYC proto-oncogene, bHLH transcription factor): ExTRI2; PMID 34584081, 25959919

Repressed targets (39):
- AKT1 (AKT serine/threonine kinase 1): ExTRI2 (1 up, 1 down); PMID 21289308, 21057539, 16462766
- ASNS (asparagine synthetase (glutamine-hydrolyzing)): ExTRI2; PMID 31649131
- ATF4 (activating transcription factor 4): ExTRI2; PMID 35305370
- BCL2 (BCL2 apoptosis regulator): ExTRI2 (1 up, 1 down); PMID 22828445, 27617580, 22847614
- BRCA1 (BRCA1 DNA repair associated): ExTRI2; PMID 23212151
- CA3 (carbonic anhydrase 3): ExTRI2, GEREDB (0 up, 5 down); PMID 20015077
- CADM1 (cell adhesion molecule 1): ExTRI2; PMID 25491945
- CD40LG (CD40 ligand): ExTRI2; PMID 23250858
- CDH1 (cadherin 1): ExTRI2 (1 up, 1 down); PMID 30770775, 29339729
- CDH2 (cadherin 2): ExTRI2; PMID 29339729
- CDKN2B (cyclin dependent kinase inhibitor 2B): ExTRI2; PMID 25959919
- CEBPA (CCAAT enhancer binding protein alpha): ExTRI2 (0 up, 4 down); PMID 27129260, 15326310
- CEBPE (CCAAT enhancer binding protein epsilon): ExTRI2; PMID 23826213
- CLDN1 (claudin 1): ExTRI2; PMID 23517670
- CSF1R (colony stimulating factor 1 receptor): ExTRI2, NTNU Curated (0 up, 2 down); PMID 8577711, 8585955, 9209363
- DCTN6 (dynactin subunit 6): ExTRI2; PMID 10511310
- E2F1 (E2F transcription factor 1): ExTRI2, NTNU Curated (2 up, 1 down); PMID 14555651
- EPOR (erythropoietin receptor): ExTRI2; PMID 15343390
- FADD (Fas associated via death domain): ExTRI2; PMID 23250858
- ITGB3 (integrin subunit beta 3): ExTRI2; PMID 16156860
- MAPK8 (mitogen-activated protein kinase 8): ExTRI2 (0 up, 2 down); PMID 10856240
- MIR449A (microRNA 449a): ExTRI2 (0 up, 4 down); PMID 32752071, 21569010
- MIR96 (microRNA 96): ExTRI2 (0 up, 2 down); PMID 23752186
- MPL (MPL proto-oncogene, thrombopoietin receptor): ExTRI2; PMID 37610030, 15343390
- MPO (myeloperoxidase): ExTRI2; PMID 1370341
- MS4A3 (membrane spanning 4-domains A3): ExTRI2 (0 up, 5 down); PMID 25886616, 30013666, 34780648
- PML (PML nuclear body scaffold): ExTRI2 (0 up, 2 down); PMID 15519999
- PTEN (phosphatase and tensin homolog): ExTRI2; PMID 21289308, 32047548
- PXN (paxillin): ExTRI2; PMID 16462766
- RAD51 (RAD51 recombinase): ExTRI2; PMID 23212151
- RUNX1 (RUNX family transcription factor 1): ExTRI2; PMID 28391050
- SERPINB2 (serpin family B member 2): ExTRI2 (0 up, 4 down); PMID 35092719, 23826213
- SERPINE1 (serpin family E member 1): ExTRI2, GEREDB, NTNU Curated (0 up, 5 down); PMID 17409414, 23517670, 16462766
- SKP2 (S-phase kinase associated protein 2): ExTRI2; PMID 23250858
- SMAD3 (SMAD family member 3): ExTRI2 (0 up, 5 down); PMID 9665135, 11587364, 10611754, 9834202
- SMAD7 (SMAD family member 7): GEREDB; PMID 15849193
- SNAI2 (snail family transcriptional repressor 2): ExTRI2; PMID 29339729
- TIMP2 (TIMP metallopeptidase inhibitor 2): ExTRI2 (0 up, 5 down); PMID 34800694
- WT1 (WT1 transcription factor): ExTRI2; PMID 32425380

Targets with no sign in the literature, given a positive sign by the database's default rules (41):
- ADGRG1 (adhesion G protein-coupled receptor G1): ExTRI2; PMID 23478665, 25971267
- BBC3 (BCL2 binding component 3): ExTRI2; PMID 22828445
- BTK (Bruton tyrosine kinase): ExTRI2; PMID 25936528
- C1QBP (complement C1q binding protein): ExTRI2; PMID 21397932
- CD44 (CD44 molecule (IN blood group)): ExTRI2; PMID 21397932
- COX17 (cytochrome c oxidase copper chaperone COX17): ExTRI2; PMID 28965931
- COX4I1 (cytochrome c oxidase subunit 4I1): ExTRI2; PMID 28965931
- COX6A1 (cytochrome c oxidase subunit 6A1): ExTRI2; PMID 28965931
- COX7B (cytochrome c oxidase subunit 7B): ExTRI2; PMID 28965931
- CRP (C-reactive protein): ExTRI2; PMID 17852568
- EGFR (epidermal growth factor receptor): ExTRI2; PMID 31617054
- FGF11 (fibroblast growth factor 11): ExTRI2; PMID 15944803
- FGF20 (fibroblast growth factor 20): ExTRI2; PMID 15944804
- FOXM1 (forkhead box M1): ExTRI2; PMID 28392805
- GAPDH (glyceraldehyde-3-phosphate dehydrogenase): ExTRI2; PMID 7624127
- GDF15 (growth differentiation factor 15): ExTRI2; PMID 25486480
- HAS2 (hyaluronan synthase 2): ExTRI2; PMID 21397932
- HBG1 (hemoglobin subunit gamma 1): ExTRI2; PMID 7624127
- HSPB7 (heat shock protein family B (small) member 7): ExTRI2; PMID 37732539
- IL5 (interleukin 5): ExTRI2; PMID 17852568
- INPP4B (inositol polyphosphate-4-phosphatase type II B): ExTRI2; PMID 29415082, 29596510
- IRF5 (interferon regulatory factor 5): ExTRI2; PMID 31421124
- ITPR2 (inositol 1,4,5-trisphosphate receptor type 2): ExTRI2; PMID 9794230
- KISS1 (KiSS-1 metastasis suppressor): ExTRI2; PMID 28209621
- KISS1R (KISS1 receptor): ExTRI2; PMID 28209621
- MCM2 (minichromosome maintenance complex component 2): ExTRI2; PMID 28392805
- MECP2 (methyl-CpG binding protein 2): ExTRI2; PMID 35248529
- MIR124-3 (microRNA 124-3): ExTRI2; PMID 21695170
- NKX2-1 (NK2 homeobox 1): ExTRI2; PMID 38187557
- PBK (PDZ binding kinase): ExTRI2; PMID 30778048
- PIK3CG (phosphatidylinositol-4,5-bisphosphate 3-kinase catalytic subunit gamma): ExTRI2; PMID 21738486
- PMAIP1 (phorbol-12-myristate-13-acetate-induced protein 1): ExTRI2; PMID 22828445
- PTGS2 (prostaglandin-endoperoxide synthase 2): ExTRI2; PMID 21397932
- RHOJ (ras homolog family member J): ExTRI2; PMID 28209621
- SALL2 (spalt like transcription factor 2): ExTRI2; PMID 24903482
- SETD2 (SET domain containing 2, histone lysine methyltransferase): ExTRI2; PMID 32892217
- SNCA (synuclein alpha): ExTRI2; PMID 28965931
- SOX2 (SRY-box transcription factor 2): ExTRI2; PMID 27617580
- TNFAIP6 (TNF alpha induced protein 6): ExTRI2; PMID 21397932
- TNFRSF10A (TNF receptor superfamily member 10a): ExTRI2; PMID 22828445
- XIAP (X-linked inhibitor of apoptosis): ExTRI2; PMID 22828445

Regulator: MECOM (MDS1 and EVI1 complex locus)
